RDH8 (retinol dehydrogenase 8 (all-trans))
Signalling relations curated in SPIKE. Organism: Homo sapiens.

- Interacts with: KPNA5 (IP) [PMID 16713569]; KPNA6 (IP) [PMID 16713569]